Autophagosome
Signalling relations curated in SPIKE. Organism: Homo sapiens.

- Upstream: LC3-PE activates (+) Autophagosome by physical interaction [Weidberg 2010, PMID 20418806] [Kabeya 2000, PMID 11060023]
- Upstream: ATG16L1 activates (+) Autophagosome by physical interaction. The interaction is while Atg16 is in Atg5/12/16 complex [Fujita 2008, PMID 18321988] [Mizushima 2003, PMID 12665549]
- Upstream: Atg5/12/16 activates (+) Autophagosome by physical interaction. The interaction is via Atg16 [Fujita 2008, PMID 18321988] [Mizushima 2003, PMID 12665549]
- Upstream: SH3GLB1 activates (+) Autophagosome by physical interaction [Takahashi 2008, PMID 18032918]
- Upstream: DAP inhibits (-) Autophagosome by indirect [Koren 2010, PMID 20537536]
- Upstream: PI3P activates (+) Autophagosome by physical interaction [Petiot 2000, PMID 10625637]
- Upstream: GABARAP family activates (+) Autophagosome. functions at later stage in autophagosome formation, perhaps closure?
siRNA to all family members block autophagy, redundancy among members [Weidberg 2010, PMID 20418806]
- Upstream: PRKACA inhibits (-) the Autophagosome-LC3-PE interaction by phosphorylation, acting on Autophagosome. PKA isoform unknown [Cherra 2010, PMID 20713600]
- Upstream: Endosome activates (+) the regulation of Amphisome by Autophagosome, acting on Autophagosome. Endosome fuses with autophagosome to form amphisome [Simonsen 2009, PMID 19797076]
- Upstream: MVB activates (+) the regulation of Amphisome by Autophagosome, acting on Autophagosome. MVB fuses with autophagosome to generate amphisome [Simonsen 2009, PMID 19797076]
- Upstream: Isolation Membrane activates (+) Autophagosome. Isolation Membrane expands and closes to form the autophagosome [Axe 2008, PMID 18725538] [Longatti 2009, PMID 19373247]
- Upstream: ATG9A activates (+) Autophagosome. a membrane spanning protein that cycles between TGN and peripheral LC3+ vesicles, recruits membranes to growing autophagosome [Young 2006, PMID 16940348] [Yamada 2005, PMID 15755735]
- Upstream: Atg9 membranes activates (+) Autophagosome. Atg9 vesicles redistribute to LC3, Atg16 and Rab5 + autophagosomes [Takahashi 2011, PMID 21068542]
- Downstream: Autophagosome activates (+) Autophagy [Kim 2000, PMID 10966461]
- Downstream: Autophagosome inhibits (-) SQSTM1 by protein degradation. degrades p62 and its cargo- protein aggregates [Pankiv 2007, PMID 17580304] [Bjrky 2005, PMID 16286508] [Ichimura 2008, PMID 18776737]
- Downstream: Autophagosome activates (+) Amphisome. Immature autophagosome undergoes fusion with early and late endsomes, and MVBs to form the amphisome [Longatti 2009, PMID 19373247] [Simonsen 2009, PMID 19797076]
- Interacts with: ATG9A [PMID 16940348, 19590496, 19910472]; MTMR14 [PMID 19590496]; LC3-PE [PMID 19910472, 20418806]; GABARAPL1-PE [PMID 20404487]; GABARAP-PE [PMID 15169837]; p62-protein aggregates [PMID 16286508, 17580304, 18776737]; GATE-16-PE [PMID 15169837]; hVps34 Complex I [PMID 19270696]; FYCO1 [PMID 20100911]; VMP1 [PMID 17940279]; MTMR3 [PMID 20059746]